Organism: Bos taurus
Type: enzyme
General function: Carbohydrate transport and metabolism

Associated metabolites:
D-Glyceraldehyde 3-phosphate; Glyceric acid 1,3-biphosphate; NADH

Protein: Glyceraldehyde 3-phosphate dehydrogenase (gene GAPDH, UniProt Q712W6, BMDBP00697)